WP5279 (SBML model, repository egonw/lipidmaps-wp-curation)

Publication: PMID 8839934

Mineralocorticoid synthesis and metabolism, which produce adrenal steroid hormones from cholesterol. These hromones regulate sodium retention in the kidneys and are therefore essential in sodium balance, intravascular volume, and blood pressure. [PMID:8839934]
The pathway knowledge depicted in this model stems from William Griffths.
[CATALYSIS:id1f40679c] Interaction is not connected [CONVERSION:idebbf67ae] Interaction is not connected [CATALYSIS:id5c26a111] Interaction edge is invalid (one end is not connected).


Species
- 5beta-Dihydroaldosterone: symbol species_0; initial 0
- f9014: symbol species_1; initial 0
- 11-Dehydrocorticosterone: symbol species_2; initial 0
- HSD11B2: symbol species_3; initial 0; UniProt P80365 HSD11B2
- 18-Hydroxy-11-dehydrotetrahydrocorticosterone: symbol species_4; initial 0
- SRD5A2: symbol species_5; initial 0; UniProt P31213 SRD5A2
- CYP11B1: symbol species_6; initial 0; UniProt P15538 CYP11B1
- 5beta-dihydrodeoxycorticosterone: symbol species_7; initial 0
- Tetrahydroaldosterone: symbol species_8; initial 0
- UGT1A10: symbol species_9; initial 0; UniProt Q9HAW8 UGT1A10
- CYP11B2: symbol species_10; initial 0; UniProt P19099 CYP11B2
- AKR1D1: symbol species_11; initial 0; UniProt P51857 AKR1D1
- b7609: symbol species_12; initial 0
- AKR1C2: symbol species_13; initial 0; UniProt P52895 AKR1C2
- Progesterone: symbol species_14; initial 0
- 3alpha,21-dihydroxy-5beta-pregnane-11,20-dione: symbol species_15; initial 0
- Allotetrahydrocorticosterone: symbol species_16; initial 0
- CYP21A2: symbol species_17; initial 0; UniProt P08686 CYP21A2
- CYP11B2: symbol species_18; initial 0; UniProt P19099 CYP11B2
- 5beta-dihydrodeoxycorticosterone: symbol species_19; initial 0
- Steroid hormone 
precursor biosynthesis: symbol species_20; initial 0
- SRD5A1: symbol species_21; initial 0; UniProt P18405 SRD5A1
- b8cfe: symbol species_22; initial 0
- HSD11B1: symbol species_23; initial 0; UniProt P28845 HSD11B1
- Tetrahydrocorticosterone: symbol species_24; initial 0
- Aldosterone: symbol species_25; initial 0
- 11β,18,21-trihydroxy-5β-pregnan-3,20-dione: symbol species_26; initial 0
- UGT2B7: symbol species_27; initial 0; UniProt P16662 UGT2B7
- 18-Hydroxycorticosterone: symbol species_28; initial 0
- Corticosterone: symbol species_29; initial 0
- 3alpha,11beta,18,21-tetrahydroxy-5beta-pregnan-20-one: symbol species_30; initial 0
- daceb: symbol species_31; initial 0
- Alfadolone: symbol species_32; initial 0
- 5alpha-pregnan-21-ol-3,11,20-trione: symbol species_33; initial 0
- SRD5A1: symbol species_34; initial 0; UniProt P18405 SRD5A1
- 5beta-pregnan-21-ol-3,11,20-trione: symbol species_35; initial 0
- SRD5A2: symbol species_36; initial 0; UniProt P31213 SRD5A2
- 5beta-Dihydrocorticosterone: symbol species_37; initial 0
- 5alpha-Dihydrocorticosterone: symbol species_38; initial 0
- Aldosterone 18-glucuronide: symbol species_39; initial 0
- 11-deoxycorticosterone: symbol species_40; initial 0

Reactions
1. id2408224f (biochemical reaction): 5beta-pregnan-21-ol-3,11,20-trione => 3alpha,21-dihydroxy-5beta-pregnane-11,20-dione
   catalyst: AKR1C2
2. id5f1eaf3 (biochemical reaction): 5beta-Dihydrocorticosterone => Tetrahydrocorticosterone
3. idaabdb4ae (biochemical reaction): 5beta-dihydrodeoxycorticosterone (species_19) => 5beta-dihydrodeoxycorticosterone (species_7)
   catalyst: AKR1C2
4. id86e0aebe (biochemical reaction): 5alpha-Dihydrocorticosterone => Allotetrahydrocorticosterone
   catalyst: AKR1C2
5. id4325c651 (biochemical reaction): 11-deoxycorticosterone => Corticosterone
   catalyst: f9014
   rhea 46105
6. idf021dc42 (biochemical reaction): 3alpha,11beta,18,21-tetrahydroxy-5beta-pregnan-20-one => 18-Hydroxy-11-dehydrotetrahydrocorticosterone
   catalyst: HSD11B2
7. ide4351e53 (biochemical reaction): Corticosterone => 5alpha-Dihydrocorticosterone
   catalyst: daceb
   EC:1.3.1.22
8. idd5e2330e (biochemical reaction): 5beta-Dihydroaldosterone => Tetrahydroaldosterone
   catalyst: AKR1C2
9. iddbb9e406 (biochemical reaction): Steroid hormone 
precursor biosynthesis => Progesterone
10. id1626548a (biochemical reaction): 11-deoxycorticosterone => 5beta-dihydrodeoxycorticosterone (species_19)
   catalyst: AKR1D1
   rhea 46669
   EC:1.3.1.3
11. id298b3f6a (biochemical reaction): 18-Hydroxycorticosterone => 11β,18,21-trihydroxy-5β-pregnan-3,20-dione
   catalyst: AKR1D1
12. ide0f1c485 (biochemical reaction): Corticosterone => 11-Dehydrocorticosterone
   catalyst: HSD11B2
   rhea 42205
13. idd50991b7 (biochemical reaction): Corticosterone => 5beta-Dihydrocorticosterone
   catalyst: AKR1D1
   rhea 46665
   EC:1.3.1.3
14. idc70df1e9 (biochemical reaction): 5alpha-pregnan-21-ol-3,11,20-trione => Alfadolone
   catalyst: AKR1C2
15. id50e15341 (biochemical reaction): 18-Hydroxycorticosterone => Aldosterone
   catalyst: CYP11B2 (species_18)
   rhea 50793
16. ide4194c51 (biochemical reaction): Aldosterone => Aldosterone 18-glucuronide
   catalyst: b8cfe
   PMID 31362062
   EC:2.4.1.17
17. id25ca1f5a (biochemical reaction): Corticosterone => 18-Hydroxycorticosterone
   catalyst: CYP11B2 (species_18)
   rhea 11873
   EC:1.14.15.4
18. id8b6a8dea (biochemical reaction): 11-Dehydrocorticosterone => 5alpha-pregnan-21-ol-3,11,20-trione
   catalyst: b7609
   rhea 54386
   Tentatively annotated with this more general Rhea ID.
19. idbe8391aa (biochemical reaction): Aldosterone => 5beta-Dihydroaldosterone
   catalyst: AKR1D1
   rhea 46673
   EC:1.3.1.3
20. idc10085cb (biochemical reaction): 11β,18,21-trihydroxy-5β-pregnan-3,20-dione => 3alpha,11beta,18,21-tetrahydroxy-5beta-pregnan-20-one
   catalyst: AKR1C2
21. idb414fa45 (biochemical reaction): 11-Dehydrocorticosterone => Corticosterone
   catalyst: HSD11B1
   rhea 42202
   EC:1.1.1.146
22. c8d09 (biochemical reaction): Progesterone => 11-deoxycorticosterone
   catalyst: CYP21A2
   rhea 50305
   EC:1.14.14.16